A KEGG ortholog group

Pathways
- Protein digestion and absorption (map04974)

Diseases
- Cystinuria (H00901)

Functional classification
- KEGG Orthology (KO) > Brite Hierarchies > Protein families: signaling and cellular processes > Transporters
- KEGG Orthology (KO) > Brite Hierarchies > Protein families: signaling and cellular processes > Exosome
- Transporters > Solute carrier family (SLC) > SLC3: Heavy subunits of the heteromeric amino acid transporters
- Exosome > Exosomal proteins > Exosomal proteins of other body fluids (saliva and urine)

The ortholog described above: solute carrier family 3 (neutral and basic amino acid transporter), member 1
KEGG ortholog K14210
Symbol: SLC3A1, RBAT

Genes in model organisms
- Homo sapiens (human): SLC3A1
- Mus musculus (house mouse): Slc3a1
- Caenorhabditis elegans (nematode): atgp-1
- Rattus norvegicus (rat): Slc3a1
- Danio rerio (zebrafish): slc3a1

Cross-references
- GO: 0015174 0015184
- TC: 8.A.9.1

References
- Lee WS et al. Cloning and chromosomal localization of a human kidney cDNA involved in cystine, dibasic, and neutral amino acid transport. J Clin Invest 91:1959-63 (1993) PMID:8486766
- Broer S. Amino acid transport across mammalian intestinal and renal epithelia. Physiol Rev 88:249-86 (2008) doi:10.1152/physrev.00018.2006
- Palacin M et al. The genetics of heteromeric amino acid transporters. Physiology (Bethesda) 20:112-24 (2005) doi:10.1152/physiol.00051.2004
